Reaction: Pchol hs 16 0 20 4 (MNXM147580) + L-serine (MNXM737787) = Ps hs 16 0 20 4 (MNXM148482) + choline (MNXM90)
Not balanced or not checked.
Compounds:
- Pchol hs 16 0 20 4 (MNXM147580; biggM:pchol_hs_16_0_20_4)
- L-serine (MNXM737787; chebi:33384), C3H7NO3, charge 0, SMILES [NH3+][C@@H](CO)C(=O)[O-]
- Ps hs 16 0 20 4 (MNXM148482; biggM:ps_hs_16_0_20_4)
- choline (MNXM90; chebi:15354), C5H14NO, charge 1, SMILES C[N+](C)(C)CCO

The same reaction in each source database:
- BiGG: L-Serine + Pchol hs 16 0 20 4[c] = Choline C5H14NO + Ps hs 16 0 20 4[c]

Names: PSSA1 hs 16 0 20 4

Source identifiers: BiGG PSSA1_hs_16_0_20_4
MetaNetX MNXR103279
